Kinetic measurements of one enzymatic reaction
Arthrobacter globiformis: dimethylglycine oxidase (EC 1.5.3.10). Source: Channelling and formation of `active` formaldehyde in dimethylglycine oxidase (PMID 12912903).
  forward direction; pH 8.5, 25 °C; concentration(5,6,7,8-Tetrahydrofolate) 1e-05 to 0.0001 M, concentration(N,N-Dimethylglycine) 0.04 M, Km(N,N-Dimethylglycine) 0.0024 M, kcat 10.6 s^-1, concentration(unknown compound) 7e-08 M
  forward direction
Arthrobacter globiformis: dimethylglycine oxidase (EC 1.5.3.10), dmg (Q9AGP8). Source: Mechanistic aspects of the covalent flavoprotein dimethylglycine oxidase of Arthrobacter globiformis studied by stopped-flow spectrophotometry (PMID 11926836).
  forward direction; rate law Michaelis-Menten; recombinant; pH 8.5, 25 °C; kcat 10.6 ± 0.4 s^-1, concentration(N,N-Dimethylglycine) 0.001 to 0.03 M, Km(N,N-Dimethylglycine) 0.0024 ± 0.0002 M
  forward direction; rate law Michaelis-Menten; recombinant; pH 8.5, 25 °C; kcat 10.6 ± 0.4 s^-1, concentration(N,N-Dimethylglycine) 0.005 M, Km(O2) 4.1e-05 ± 3e-06 M

Reaction: H2O + O2 + N,N-Dimethylglycine <-> H2O2 + Formaldehyde + Sarcosine (SABIO-RK)
Pathways: Glycine, Serine and Threonine metabolism; Metabolic pathways
KEGG Reaction: R01564
MetaNetX Reaction: MNXR107054
Rhea Reaction: 17079
MetaCyc Reaction: DIMETHYLGLYCINE-OXIDASE-RXN